Pathway figure: The Diguanylate Cyclase HsbD Intersects with the HptB Regulatory Cascade to Control Pseudomonas aeruginosa Biofilm and Motility
Paper: The Diguanylate Cyclase HsbD Intersects with the HptB Regulatory Cascade to Control Pseudomonas aeruginosa Biofilm and Motility. Martina Valentini, et al. PLoS Genet. 2016 Oct;12(10):e1006354. PMC5085249, F11

Caption: (A) HptB is activated (i.e. phosphorylated) via either one of three orphan sensor kinase hybrids: PA1611, ErcS’ (PA1976) or SagS (PA2824) [–]. When phosphorylated, HptB transfers a phosphoryl group to the HsbR receiver domain (HsbR-P), thus repressing HsbR kinase activity while activating its phosphatase activity. HsbR-P dephosphorylates the anti-anti-sigma factor HsbA. Dephosphorylated HsbA leads to dissociation of the HsbA-HsbR complex and a subsequent stable sequestration of the anti-sigma factor FlgM by HsbA []. The interaction HsbA-FlgM induces flagellar genes expression, by allowing the release of the FliA sigma factor (σ28) []. When HptB is inactive (dephosphorylated or in an hptB mutant), swimming and swarming are no longer supported. Instead, the HsbR kinase phosphorylates HsbA (HsbA-P) and HsbA-P interaction with HsbD leads to an increase of c-di-GMP and RsmY levels. The activation of HsbD strengthens swarming repression and results in hyper-biofilm and hyper-twitching phenotypes. This cascade of events is in agreement with the waves of regulatory actions that cause bacteria progression from an early surface attachment and colonization (swimming and swarming) to the development of mature sessile biofilms [, , ]. The symbol ➔ indicates positive regulation, while -¦ repression and de–P (de)phosphorylation. Dashed lines suggest a probable indirect regulation. Components of the HptB signaling pathway are colored in green. (B) Localization dynamics of HsbD (green square) during cell division. FhlF (red square) dynamics is reported as commented previously by Burrows LL []. Green gradient in the cell undergoing division illustrates bimodal distribution of c-di-GMP levels as reported by Christen and colleagues [].? Question mark represents possible scenarios on the asymmetric partitioning of HsbD during cell division in respect to flagellum biogenesis and DipA (blue square) localization. For details see text.
